conserved hypothetical protein (PA0486); also called yihE

Organism: Pseudomonas aeruginosa PAO1
Location: Cytoplasmic
Specific function: transferase activity, transferring phosphorus-containing groups

Reactions
Protein-L-serine-or-L-threonine + ATP => Protein-Ser-or-Thr-phosphate + ADP + Hydrogen ion

Gene Ontology
Function: transferase activity, transferring phosphorus-containing groups